EC 7.2.1.1: NADH:ubiquinone reductase (Na+-transporting) (BRENDA) (part 7 of 7)

Names used (continued):
- Na-NQR; Vibrio cholerae serotype O1 [Muras 2016]
- Na1-NQR; Vibrio harveyi, Klebsiella pneumoniae, Azotobacter vinelandii [Fadeeva 2008b]
- NADH:quinone oxidoreductase; Drosophila melanogaster, Paracoccus denitrificans, Chlamydomonas reinhardtii, Mus musculus, Thermus thermophilus, Escherichia coli, Homo sapiens, Bos taurus, Neurospora crassa, Arabidopsis thaliana, Yarrowia lipolytica, Caenorhabditis elegans, Klebsiella pneumoniae, Oryza sativa, Rhodomonas salina, Vibrio cholerae serotype O1, Vibrio harveyi [Brandt 2006, Lin 2005, Fadeeva 2008a, Bogachev 2009a, Bogachev 2009b, Tao 2008a]
- NaΒ-dependent NADH-ubiquinone oxidoreductase; Vibrio alginolyticus [Beattie 1994]
- NDH-1; Escherichia coli, Klebsiella pneumoniae [Steuber 2001, Vgenopoulou 2006]
- NQR; Haemophilus influenzae, Vibrio alginolyticus [Hayashi 1996, Nakayama 1998, Nakayama 2000, Hayashi 2001]
- NQR-1 (complex which elutes at an approximate molecular mass of 306 kDa is termed NQR-1. One copy of each Nqr subunit is present in the Na+-NQR (NqrA-His, NqrF, NqrB, NqrC, NqrD and NqrE). NQR-1 mainly consists of monomeric Na+-NQR); Vibrio cholerae serotype O1 [Tao 2008a]
- NQR-2 (the smaller subcomplex of the Na+-NQR consists of NqrA-His, NqrF, NqrB and NqrCNQR-2 but lacks the highly hydrophobic NqrD and NqrE subunits); Vibrio cholerae serotype O1 [Tao 2008a]
- NqrA (subunit); Vibrio alginolyticus [Beattie 1994]
- NqrB; Vibrio cholerae serotype O1 [Juarez 2012, Shea 2013, Neehaul 2013]
- NqrB (subunit); Vibrio alginolyticus [Beattie 1994]
- NqrC (subunit); Vibrio alginolyticus [Beattie 1994]
- NqrD (subunit); Vibrio alginolyticus [Beattie 1994]
- NqrF; Vibrio cholerae serotype O1 [Tao 2006]
- NrqA; Vibrio cholerae serotype O1 [Vohl 2014]
- sodium ion-translocating NADH:quinone oxidoreductase; Vibrio cholerae serotype O1 [Casutt 2010b, Nedielkov 2013]
- sodium motive NADH:quinone oxidoreductase; Vibrio harveyi [Bogachev 2001]
- sodium pumping NADH:quinone oxidoreductase; Vibrio cholerae serotype O1 [Juarez 2010]
- sodium-translocating NADH:quinone oxidoreductase; Vibrio cholerae serotype O1, Haemophilus influenzae, Vibrio harveyi, Pseudomonas aeruginosa, Neisseria gonorrhoeae, Neisseria meningitidis, Klebsiella pneumoniae, Azotobacter vinelandii, Yersinia pestis, Porphyromonas gingivalis, Vibrio alginolyticus [Barquera 2004, Casutt 2010a, Verkhovsky 2010, Bogachev 2009c]

References:
[Steuber 2001] Steuber, J. Na+ translocation by bacterial NADH:quinone oxidoreductases: an extension to the complex-I family of primary redox pumps (2001), Biochim. Biophys. Acta, 1505, 45-56.
[Bogachev 2001] Bogachev, A.V.; Bertsova, Y.V.; Barquera, B.; Verkhovsky, M.I. Sodium-dependent steps in the redox reaction of the Na+ motive NADH:quinone oxidoreductase from Vibrio harveyi (2001), Biochemistry, 40, 7318-7323.
[Barquera 2004] Barquera, B.; Nilges, M.J.; Morgan, J.E.; Ramirez-Silva, L.; Zhou, W.; Gennis, R.B. Mutagenesis study of the 2Fe-2S center and the FAD binding site of the Na(+)-translocating NADH:ubiquinone oxidoreductase from Vibrio cholerae (2004), Biochemistry, 43, 12322-12330.
[Tao 2006] Tao, M.; Tuerk, K.; Diez, J.; Gruetter, M.G.; Fritz, G.; Steuber, J. Crystallization of the NADH-oxidizing domain of the Na+-translocating NADH:ubiquinone oxidoreductase from Vibrio cholerae (2006), Acta Crystallogr. Sect. F, F62, 110-112.
[Brandt 2006] Brandt, U. Energy converting NADH:quinone oxidoreductase (complex I) (2006), Annu. Rev. Biochem., 75, 69-92.
[Vgenopoulou 2006] Vgenopoulou, I.; Gemperli, A.C.; Steuber, J. Specific modification of a Na+ binding site in NADH:quinone oxidoreductase from Klebsiella pneumoniae with dicyclohexylcarbodiimide (2006), J. Bacteriol., 188, 3264-3272.
[Lin 2005] Lin, P.C.; Puhar, A.; Tuerk, K.; Piligkos, S.; Bill, E.; Neese, F.; Steuber, J. A vertebrate-type ferredoxin domain in the Na+-translocating NADH dehydrogenase from Vibrio cholerae (2005), J. Biol. Chem., 280, 22560-22563.
[Fadeeva 2008a] Fadeeva, M.S.; Bertsova, Y.V.; Verkhovsky, M.I.; Bogachev, A.V. Site-directed mutagenesis of conserved cysteine residues in NqrD and NqrE subunits of Na+-translocating NADH:quinone oxidoreductase (2008), Biochemistry (Moscow), 73, 123-129.
[Bogachev 2009a] Bogachev, A.V.; Kulik, L.V.; Bloch, D.A.; Bertsova, Y.V.; Fadeeva, M.S.; Verkhovsky, M.I. Redox properties of the prosthetic groups of Na(+)-translocating nadh:quinone oxidoreductase. 1. Electron paramagnetic resonance study of the enzyme (2009), Biochemistry, 48, 6291-6298.
[Bogachev 2009b] Bogachev, A.V.; Bloch, D.A.; Bertsova, Y.V.; Verkhovsky, M.I. Redox properties of the prosthetic groups of Na(+)-translocating NADH:quinone oxidoreductase. 2. Study of the enzyme by optical spectroscopy (2009), Biochemistry, 48, 6299-6304.
[Tao 2008a] Tao, M.; Casutt, M.S.; Fritz, G.; Steuber, J. Oxidant-induced formation of a neutral flavosemiquinone in the Na+-translocating NADH:quinone oxidoreductase (Na+-NQR) from Vibrio cholerae (2008), Biochim. Biophys. Acta, 1777, 696-702.
[Fadeeva 2008b] Fadeeva, M.S.; Nunez, C.; Bertsova, Y.V.; Espin, G.; Bogachev, A.V. Catalytic properties of Na+-translocating NADH:quinone oxidoreductases from Vibrio harveyi, Klebsiella pneumoniae, and Azotobacter vinelandii (2008), FEMS Microbiol. Lett., 279, 116-123.
[Casutt 2010a] Casutt, M.S.; Wendelspiess, S.; Steuber, J.; Fritz, G. Crystallization of the Na+-translocating NADH:quinone oxidoreductase from Vibrio cholerae (2010), Acta Crystallogr. Sect. F, 66, 1677-1679.
[Verkhovsky 2010] Verkhovsky, M.I.; Bogachev, A.V. Sodium-translocating NADH:quinone oxidoreductase as a redox-driven ion pump (2010), Biochim. Biophys. Acta, 1797, 738-746.
[Beattie 1994] Beattie, P.; Tan, K.; Bourne, R.M.; Leach, D.; Rich, P.R.; Ward, F.B. Cloning and sequencing of four structural genes for the Na+-translocating NADH-ubiquinone oxidoreductase of Vibrio alginolyticus (1994), FEBS Lett., 356, 333-338.
[Hayashi 1996] Hayashi, M.; Nakayama, Y.; Unemoto, T. Existence of Na+-translocating NADH-quinone reductase in Haemophilus influenzae (1996), FEBS Lett., 381, 174-176.
[Nakayama 1998] Nakayama, Y.; Hayashi, M.; Unemoto, T. Identification of six subunits constituting Na+-translocating NADH-quinone reductase from the marine Vibrio alginolyticus (1998), FEBS Lett., 422, 240-242.
[Nakayama 2000] Nakayama, Y.; Yasui, M.; Sugahara, K.; Hayashi, M.; Unemoto, T. Covalently bound flavin in the NqrB and NqrC subunits of Na+-translocating NADH-quinone reductase from Vibrio alginolyticus (2000), FEBS Lett., 474, 165-168.
[Hayashi 2001] Hayashi, M.; Nakayama, Y.; Yasui, M.; Maeda, M.; Furuishi, K.; Unemoto, T. FMN is covalently attached to a threonine residue in the NqrB and NqrC subunits of Na+-translocating NADH-quinone reductase from Vibrio alginolyticus (2001), FEBS Lett., 488, 5-8.
[Bogachev 2009c] Bogachev, A.V.; Belevich, N.P.; Bertsova, Y.V.; Verkhovsky, M.I. Primary steps of the Na+-translocating NADH:ubiquinone oxidoreductase catalytic cycle resolved by the ultrafast freeze-quench approach (2009), J. Biol. Chem., 284, 5533-5538.
[Juarez 2010] Juarez, O.; Morgan, J.E.; Nilges, M.J.; Barquera, B. Energy transducing redox steps of the Na+-pumping NADH:quinone oxidoreductase from Vibrio cholerae (2010), Proc. Natl. Acad. Sci. USA, 107, 12505-12510.
[Casutt 2010b] Casutt, M.S.; Huber, T.; Brunisholz, R.; Tao, M.; Fritz, G.; Steuber, J. Localization and function of the membrane-bound riboflavin in the Na+-translocating NADH:quinone oxidoreductase (Na+-NQR) from Vibrio cholerae (2010), J. Biol. Chem., 285, 27088-27099.
[Juarez 2012] Juarez, O.; Neehaul, Y.; Turk, E.; Chahboun, N.; DeMicco, J.M.; Hellwig, P.; Barquera, B. The role of glycine residues 140 and 141 of subunit B in the functional ubiquinone binding site of the Na+-pumping NADH:quinone oxidoreductase from Vibrio cholerae (2012), J. Biol. Chem., 287, 25678-25685.
[Nedielkov 2013] Nedielkov, R.; Steffen, W.; Steuber, J.; Moller, H.M. NMR reveals double occupancy of quinone-type ligands in the catalytic quinone binding site of the Na+-translocating NADH:quinone oxidoreductase from Vibrio cholerae (2013), J. Biol. Chem., 288, 30597-30606.
[Shea 2013] Shea, M.E.; Juarez, O.; Cho, J.; Barquera, B. Aspartic acid 397 in subunit B of the Na+-pumping NADH: quinone oxidoreductase from Vibrio cholerae forms part of a sodium binding site, is involved in cation selectivity and affects cation binding site cooperativity (2013), J. Biol. Chem., 288, 31241-31249.
[Vohl 2014] Vohl, G.; Nedielkov, R.; Claussen, B.; Casutt, M.; Vorburger, T.; Diederichs, K.; Muller, H.; Steuber, J.; Fritz, G. Crystallization and preliminary analysis of the NqrA and NqrC subunits of the Na+-translocating NADH ubiquinone oxidoreductase from Vibrio cholerae (2014), Acta Crystallogr. Sect. F, 70, 987-992 .
[Neehaul 2013] Neehaul, Y.; Juarez, O.; Barquera, B.; Hellwig, P. Infrared spectroscopic evidence of a redox-dependent conformational change involving ion binding residue NqrB-D397 in the Na+-pumping NADH quinone oxidoreductase from Vibrio cholerae (2013), Biochemistry, 52, 3085-3093 .
[Muras 2016] Muras, V.; Dogaru-Kinn, P.; Minato, Y.; Haese, C.C.; Steuber, J. The Na+-translocating NADH quinone oxidoreductase enhances oxidative stress in the cytoplasm of Vibrio cholerae (2016), J. Bacteriol., 198, 2307-2317 .